A human disease entry

Genes
RHD (Rh blood group D antigen)

Name of this disease: Rh-induced hemolytic disease of the fetus and newborn
KEGG disease H02799
Category: Hematologic disease

Rh-induced hemolytic disease of the fetus and newborn (HDFNRH) is one of IgG- mediated red cell destruction. When an RhD negative mother is exposed to the RhD positive red cells, she develops allo-anti-D which crosses the placenta and then results in the destruction of fetal red cells. Clinical manifestations of HDFNRH range from asymptomatic mild anaemia to hydrops fetalis or stillbirth associated with severe anaemia and jaundice. The antigens of the Rh blood group are carried by proteins coded by 2 genes, RHD and RHCE. In whites, the vast majority of D-negative haplotypes are due to a deletion of the RHD gene.

Classification
Human diseases in ICD-11 classification > 19 Certain conditions originating in the perinatal period > Haemorrhagic or haematological disorders of fetus or newborn > KA84  Haemolytic disease of fetus or newborn

Cross-references
ICD-11: KA84.0
OMIM: 619462

References
Urbaniak SJ and Greiss MA. RhD haemolytic disease of the fetus and the newborn. Blood Rev 14:44-61 (2000) doi:10.1054/blre.1999.0123
Christensen RD et al. Alloimmune hemolytic disease of the fetus and newborn: genetics, structure, and function of the commonly involved erythrocyte antigens. J Perinatol 43:1459-1467 (2023) doi:10.1038/s41372-023-01785-3
Wagner FF and Flegel WA. RHD gene deletion occurred in the Rhesus box. Blood 95:3662-8 (2000)
